RHEA:55452: beta-amyrin 6beta-monooxygenase

Enzyme classification: EC 1.14.14.64, beta-amyrin 6beta-monooxygenase
Equation: beta-amyrin + reduced [NADPH--hemoprotein reductase] + O2 = daturadiol + oxidized [NADPH--hemoprotein reductase] + H2O + H(+)
Participants:
- beta-amyrin [β-amyrin]: CHEBI:10352; formula C30H50O, charge 0; SMILES CC1(C)CC[C@]2(C)CC[C@]3(C)C(=CC[C@@H]4[C@@]5(C)CC[C@H](O)C(C)(C)[C@@H]5CC[C@]43C)[C@@H]2C1
- reduced [NADPH--hemoprotein reductase]: GENERIC:11964; reactive part FMNH2 (CHEBI:57618)
- O2 [dioxygen]: CHEBI:15379; formula O2, charge 0; SMILES O=O
- daturadiol: CHEBI:138955; formula C30H50O2, charge 0; SMILES CC1(C)CC[C@]2(C)CC[C@]3(C)C(=CC[C@@H]4[C@@]5(C)CC[C@H](O)C(C)(C)[C@@H]5[C@H](O)C[C@]43C)[C@@H]2C1
- oxidized [NADPH--hemoprotein reductase]: GENERIC:11965; reactive part FMN (CHEBI:58210)
- H2O [water]: CHEBI:15377; formula H2O, charge 0; SMILES O
- H(+) [hydron]: CHEBI:15378; formula H, charge 1; SMILES [H+]
Reaction SMILES (left to right): [H][C@]12CC=C3[C@]4([H])CC(C)(C)CC[C@]4(C)CC[C@@]3(C)[C@]1(C)CC[C@@]1([H])C(C)(C)[C@@H](O)CC[C@]21C.CC1=C(C)C=C2C(=C1)NC1=C(NC(=O)NC1=O)N2C[C@H](O)[C@H](O)[C@H](O)COP(=O)([O-])[O-].O=O>>[H][C@]12CC=C3[C@]4([H])CC(C)(C)CC[C@]4(C)CC[C@@]3(C)[C@]1(C)C[C@@H](O)[C@@]1([H])C(C)(C)[C@@H](O)CC[C@]21C.CC1=C(C)C=C2C(=C1)/N=C1/C(=O)[N-]C(=O)N=C1N2C[C@H](O)[C@H](O)[C@H](O)COP(=O)([O-])[O-].[H]O[H].[H+]
Status: approved, chemically balanced.
Cross-references: MetaCyc RXN-18884; KEGG R11976

Enzymes curated in Swiss-Prot (1 proteins, 1 organisms):
- Solanum lycopersicum (Tomato) (Lycopersicon esculentum): CYP716E26, Beta-amyrin 6-beta-monooxygenase (A0A3Q7HS74; physiological direction left-to-right; experimental; PMID:28194155)

Literature: PMID:28194155
